Reaction: ATP + SPCA2 <-> ADP + phosphorylated SPCA2 (SABIO-RK)

Homo sapiens: Ca2+-transporting ATPase (EC 7.2.2.10), ATP2C2 (O75185). Source: An N-terminal Ca2+-binding motif regulates the secretory pathway Ca2+/Mn2+-transport ATPase SPCA1 (PMID 30923126).
  SPCA2 + ATP => ADP + phosphorylated SPCA2; activated by Ca2+; recombinant; 4 °C; Hill coefficient(Ca2+) 1.08 ± 0.07, S_half(Ca2+) 2.2e-07 ± 1e-08 M, concentration(Ca2+) 0 to 0.001 M, concentration(ATP) 5e-06 M, concentration(unknown compound) 5e-07 g
Homo sapiens: P-type Mn2+ transporter (EC 7.2.2.22), ATP2C2 (O75185). Source: An N-terminal Ca2+-binding motif regulates the secretory pathway Ca2+/Mn2+-transport ATPase SPCA1 (PMID 30923126).
  SPCA2 + ATP => ADP + phosphorylated SPCA2; activated by Mn2+; recombinant; 4 °C; S_half(Mn2+) 1.3e-07 ± 5e-08 M, concentration(ATP) 5e-06 M, concentration(unknown compound) 5e-07 g, concentration(Mn2+) 0 to 0.001 M, Hill coefficient(Mn2+) 2.99 ± 1.38